Curated chemical-gene interactions, Comparative Toxicogenomics Database
Organism: Rattus norvegicus

Interactions in context:
- 4-nitrophenol inhibits the reaction [CYP2E1 protein results in increased metabolism of the compound] (PMID 1538706)
- CYP2E1 protein results in increased metabolism of the compound (PMID 1538706)
- Dimethyl Sulfoxide inhibits the reaction [CYP2E1 protein results in increased metabolism of the compound] (PMID 1538706)
- Ditiocarb inhibits the reaction [CYP2E1 protein results in increased metabolism of the compound] (PMID 1538706)
- Fomepizole promotes the reaction [CYP2E1 protein results in increased metabolism of the compound] (PMID 1538706)

Compound: methylformamide (MeSH C002950)
